Leukotriene B4
organism not stated, Comparative Toxicogenomics Database, MeSH D007975

Interactions in context:
- ALOX5 protein results in increased chemical synthesis of Leukotriene B4 (PMID 20436887)
- [ALOX5 protein results in increased metabolism of 15-hydroperoxy-5,8,11,13-eicosatetraenoic acid] which results in increased abundance of Leukotriene B4 analog (PMID 7929400)
- LTA4H protein results in increased chemical synthesis of Leukotriene B4 (PMID 20840853)

Effects on cell and tissue processes:
- Leukotriene B4 results in decreased cell population proliferation, in Osteoblasts (PMID 1315190)
- Leukotriene B4 results in increased cell population proliferation, in Osteoblasts (PMID 1315190)
